EC 4.2.3.101: 7-epi-sesquithujene synthase

Other names: TPS4-B73
Class: Lyases (EC 4.-.-.-) > Carbon-oxygen lyases (EC 4.2.-.-) > Acting on phosphates (EC 4.2.3.-)
Reaction catalysed:
- (2E,6E)-farnesyl diphosphate = 7-epi-sesquithujene + diphosphate
Rhea reactions: (2E,6E)-farnesyl diphosphate = 7-epi-sesquithujene + diphosphate (RHEA:31995)
Comments:
- The enzyme from Zea mays, variety B73, gives mainly 7-epi-sesquithujene with (S)-beta-bisabolene and traces of other sesquiterpenoids, cf. EC 4.2.3.55.
- The product ratio is dependent on which metal ion is present.
- 7-epi-sesquithujene is an attractant for the emerald ash borer beetle.
Cofactors recorded on its proteins: Mg(2+) (1), Mn(2+) (1)
Pathways recorded on its proteins:
- Secondary metabolite biosynthesis; terpenoid biosynthesis (1)

Swiss-Prot proteins (1 in 1 organisms):
- Zea mays (Maize): TPS4 (Q6JD73)
